bis(1,10-phenanthroline)copper(2+) ion
Homo sapiens, Comparative Toxicogenomics Database, MeSH C014741

Effects on cell and tissue processes:
- bis(1,10-phenanthroline)copper(2+) ion analog results in decreased cell population proliferation, in Skin, Cell Line, Tumor (PMID 25753321)
- bis(1,10-phenanthroline)copper(2+) ion analog results in decreased cell population proliferation, in Breast, Cell Line, Tumor (PMID 25753321)
- bis(1,10-phenanthroline)copper(2+) ion analog results in decreased cell population proliferation, in Lung, Cell Line, Tumor (PMID 25753321)
- bis(1,10-phenanthroline)copper(2+) ion analog results in decreased cell population proliferation, in HT29 Cells (PMID 25753321)
- bis(1,10-phenanthroline)copper(2+) ion analog results in decreased cell population proliferation, in Astrocytes, Cell Line, Tumor (PMID 25753321)
